A biochemical reaction

Equation:
Retinol + NAD+ <=> Retinal + NADH + H+

Compounds:
* NAD+ (C00003, C21H28N7O14P2)
* NADH (C00004, C21H29N7O14P2)
* H+ (C00080, H)
* Retinal (C00376, C20H28O)
* Retinol (C00473, C20H30O)

Substrate-product pairs:
* NAD+ / NADH (RC00001)
* Retinal / Retinol (RC00649)

Pathways:
* Retinol metabolism (map00830)
* Metabolic pathways (map01100)
* Biosynthesis of cofactors (map01240)

The reaction described above: retinol:NAD+ oxidoreductase
KEGG reaction R02124

Enzymes:
* alcohol dehydrogenase (EC 1.1.1.1)
* all-trans-retinol dehydrogenase (NAD+) (EC 1.1.1.105)

Orthologs:
* alcohol dehydrogenase (ADH, K00001): Arabidopsis AT1G32780, AT1G64710, AT5G24760
* S-(hydroxymethyl)glutathione dehydrogenase / alcohol dehydrogenase (frmA, ADH5, K00121): human ADH5; budding yeast SFA1; Arabidopsis AT1G22430, AT1G22440, AT4G22110, AT5G42250, HOT5; E. coli frmA
* retinol dehydrogenase / 3alpha-hydroxysteroid dehydrogenase (DHRS9, K11149): human DHRS9
* retinol dehydrogenase 16 (RDH16, K11154): human RDH16
* 17beta-estradiol 17-dehydrogenase / all-trans-retinol dehydrogenase (NAD+) / 3alpha(17beta)-hydroxysteroid dehydrogenase (NAD+) (HSD17B6, K13369): human HSD17B6
* alcohol dehydrogenase 1/7 (ADH1_7, K13951): human ADH1A, ADH1B, ADH1C, ADH7
* alcohol dehydrogenase 6 (ADH6, K13952): human ADH6
* alcohol dehydrogenase, propanol-preferring (adhP, K13953): budding yeast ADH5, ADH3, ADH2, ADH1; E. coli adhP
* alcohol dehydrogenase 4 (ADH4, K13980): human ADH4
* all-trans-retinol dehydrogenase (NAD+) (SDR16C5, K15734): human SDR16C5
* dehydrogenase/reductase SDR family member 7C (DHRS7C, K11167): human DHRS7C

Cross-references:
* RHEA: 21287
